chitin degradation locus of Flavobacterium johnsoniae (PUL0487)

Experimentally studied polysaccharide utilization locus (dbCAN-PUL).
Substrate: chitin
Direction: degradation
Organism: Flavobacterium johnsoniae
Genome: NC_009441.1 , 5499208-5521481
Loci: Fjoh_4555-Fjoh_4564
Evidence: growth assay
PMID: 19717629
CAZyme families: GH18,GH20,GH18
Paper: Novel features of the polysaccharide-digesting gliding bacterium Flavobacterium johnsoniae as revealed by genome sequence analysis. 19717629, Appl Environ Microbiol. 2009 Nov;75(21):6864-75. doi: 10.1128/AEM.01495-09. Epub 2009 Aug 28.

The 6.10-Mb genome sequence of the aerobic chitin-digesting gliding bacterium Flavobacterium johnsoniae (phylum Bacteroidetes) is presented. F. johnsoniae is a model organism for studies of bacteroidete gliding motility, gene regulation, and biochemistry. The mechanism of F. johnsoniae gliding is novel, and genome analysis confirms that it does not involve well-studied motility organelles, such as flagella or type IV pili. The motility machinery is composed of Gld proteins in the cell envelope that are thought to comprise the "motor" and SprB, which is thought to function as a cell surface adhesin that is propelled by the motor. Analysis of the genome identified genes related to sprB that may encode alternative adhesins used for movement over different surfaces. Comparative genome analysis revealed that some of the gld and spr genes are found in nongliding bacteroidetes and may encode components of a novel protein secretion system. F. johnsoniae digests proteins, and 125 predicted peptidases were identified. F. johnsoniae also digests numerous polysaccharides, and 138 glycoside hydrolases, 9 polysaccharide lyases, and 17 carbohydrate esterases were predicted. The unexpected ability of F. johnsoniae to digest hemicelluloses, such as xylans, mannans, and xyloglucans, was predicted based on the genome analysis and confirmed experimentally. Numerous predicted cell surface proteins related to Bacteroides thetaiotaomicron SusC and SusD, which are likely involved in binding of oligosaccharides and transport across the outer membrane, were also identified. Genes required for synthesis of the novel outer membrane flexirubin pigments were identified by a combination of genome analysis and genetic experiments. Genes predicted to encode components of a multienzyme nonribosomal peptide synthetase were identified, as were novel aspects of gene regulation. The availability of techniques for genetic manipulation allows rapid exploration of the features identified for the polysaccharide-digesting gliding bacteroidete F. johnsoniae.

Genes in order:

FJOH_RS23525 (chiA), 1-4737 (-): CAZyme, GH18
FJOH_RS23530, 5201-7267 (-): CAZyme, GH20
FJOH_RS23535 (nagB), 7425-9365 (-): signal transduction protein, PIG-L
FJOH_RS23540, 9482-11062 (-): transporter, TC 8.A.46.2.1
FJOH_RS23545, 11073-14105 (-): transporter, TC 1.B.14.6.13
FJOH_RS23550, 14435-15457 (-): CAZyme, GH18
FJOH_RS23555, 15543-17060 (-): transporter, TC 8.A.46.2.2
FJOH_RS23560, 17072-20260 (-): transporter, TC 1.B.14.6.2
FJOH_RS23565, 20531-21583 (+)
FJOH_RS23570, 21573-22274 (+): transcription factor, LytTR,LytTR